Relations of Homo sapiens VPS53 in Comparative Toxicogenomics Database, through Pathway Commons
This database curates links between chemicals and genes. Its gene-to-gene pairs are inferred by rule, often only because both genes are linked to the same chemical, so the cited papers may not show a direct effect.

VPS53 has its expression controlled by NOG [PMID 27188386].
VPS53 has its state changed by AQP7 [PMID 11972053, 32406909]; AQP9 [PMID 11972053, 19341753, 32406909]; AS3MT [PMID 28537708, 32406909]; CTSL [PMID 23968587, 32406909]; GSTO1 [PMID 16930657, 32406909]; PNP [PMID 12928150, 19248796, 32406909]; SLCO1B1 [PMID 16479312, 32406909].
VPS53 is affected by 2,4,6-tribromophenol [PMID 31675489]; 2,4-dibromophenyl 2,4,6-tribromophenyl ether [PMID 31675489]; 3,3',5,5'-tetrabromobisphenol A [PMID 31675489]; Aflatoxin B2 alpha [PMID 30157460]; Bisphenol B [PMID 34186270]; FR900359 [PMID 37730182]; Lactic Acid [PMID 30851411]; Vincristine [PMID 23649840]; aflatoxin B1 [PMID 30157460]; aristolochic acid A [PMID 33212167]; arsenite(3-) [PMID 32406909]; atrazine [PMID 22378314]; benzo[a]pyrene [PMID 20064835, 27901495]; bisphenol A [PMID 31601247, 31675489]; bisphenol F [PMID 34186270]; butanal [PMID 26079696]; cadmium atom [PMID 35301059]; caffeine [PMID 35688186]; cisplatin [PMID 27594783]; cobalt dichloride [PMID 19320972]; decabromodiphenyl ether [PMID 31675489]; dicrotophos [PMID 28302478]; dorsomorphin [PMID 27188386]; formaldehyde [PMID 27905399]; fulvestrant [PMID 31601247].
VPS53 is affected by methotrexate [PMID 24449571]; pentanal [PMID 26079696]; phenylmercury acetate [PMID 26272509, 27188386]; propanal [PMID 26079696]; sodium arsenite [PMID 33939924]; sunitinib [PMID 31533062]; thimerosal [PMID 27188386]; trichostatin A [PMID 28542535]; valproic acid [PMID 17292431, 23179753, 24383497, 25192806, 25979313, 29154799]; zoledronic acid [PMID 28871336].
VPS53 is in a complex with CAPRIN1; G3BP1.